Converging mechanisms in ALS and FTD: Disrupted RNA and protein homeostasis
Converging mechanisms in ALS and FTD: Disrupted RNA and protein homeostasis. Shuo-Chien Ling, et al. Neuron. ;79(3):416-438. PMC4411085, F7

Proposed pathogenic mechanisms in TDP-43-mediated neurodegneration converge onto disruption of protein and RNA homeostasis. Proteins involved in protein and RNA homeostasis are labeled as grey and green, respectively. (Upper panel) Normal functions of ALS/FTD-linked proteins. 1) Three ALS-linked genes (VCP, p62 and CHMP2B) are required for proper turnover of TDP-43, which is degraded both by the proteasome and by autophagy. 2) TDP-43 regulates the expression of the same ALS-linked genes that are required for its own degradation as well as 3) a key autophagy induction protein, ATG7. TDP-43 also regulates two other RNA-binding proteins linked to ALS (FUS/TLS and Ataxin-2). TDP-43, FUS/TLS and Ataxin-2 form RNA-protein granules that are degraded through 4) autophagy/granulophagy. Thus, TDP-43 governs both protein and RNA homeostasis and 5) its own level is tightly maintained. (Lower panel) Disrupted protein and RNA homeostasis that fuels a feed-forward loop driving disease progression. An initiating event that triggers disease initiation can occur at multiple points in either protein or RNA homeostasis pathways, including genetic mutations that predispose one pathway to be more error-prone or other non-genetic factors, such as aging. The well-documented 1) decline in proteostasis during aging may lead to elevated accumulation of TDP-43. Subsequently, 2) the genes that are controlled by TDP-43 become de-regulated, including 3) loss of expression of ATG7, which in turn reduces 4) autophagy (and granulophagy). The net result of this produces 5) disrupted autoregulation of TDP-43 with an increased cytoplasmic concentration of TDP-43, which provokes 6) prion-like templating of it followed by propagation and spread. These gain-of-toxic properties induce over-production of “nonfunctional prion-like” TDP-43 that leads to further loss of TDP-43 function. Similar scenarios could operate for prion-like domain-containing RNA binding proteins, such as FUS/TLS and hnRNP A2/B1.

Candidate Homo sapiens genes, from OCR of the figure and alias matching: VCP, ATG7, CHMP2B, FUS
